MNXR190854: CTPCMP antiport

Reaction: 2 PMF [side 1] + CMP [side 2] + CTP [side 1] = 2 PMF [side 2] + CMP [side 1] + CTP [side 2]
Mass and charge balanced. Transport between compartments.

The same reaction in each source database:
- BiGG CTPtm (CTPCMP antiport): CMP C9H12N3O8P [cytosol] + CTP C9H12N3O14P3 [mitochondrion] + 2 H+ [mitochondrion] = CTP C9H12N3O14P3 [cytosol] + 2 H+ [cytosol] + CMP C9H12N3O8P [mitochondrion]
- ModelSEED rxn13245 (CTP/CMP antiport; CTPtm): CMP [outside] + CTP [inside] + 2 H+ [inside] = CMP [inside] + CTP [outside] + 2 H+ [outside]
